Candidate Homo sapiens genes, from OCR of the figure and alias matching: SERPINA9, CLTCL1, PERP, CCR8, TNF, C1orf167, SMAD3, RNF19B, UCK1, DBI, ATG7, UCKL1, EXD3, HBS1L, RAPGEF4, TARDBP, TP53, MYCN, H1-2, TCF4, RRM1, NR3C1, MVP, NR4A3, ING3, YEATS4, DNAJB4, IGSF22, DLG4, RIMS2, DLGAP2, ARMCX5-GPRASP2, GPRASP2, TSPOAP1, TRAP1, VARS2, NLRP8, FGGY, HSPD1, KIF1A, PLOD1, RAF1, HTT, OBSCN, SLC38A10, VCP, PTPN3, LENG8, PPP2R5D, KHDRBS1, TET2, EP400, H2BC5, LDB1, NOP10, TSC22D4, ZFR2

Caption: Networks constructed by Ingenuity Pathway Analysis from enriched genes in the Admixed American ancestry cohort. A, AMR strabismus network 1. B, AMR strabismus network 2. AMR = Admixed American
Paper: Genome-Wide Association Study and Rare Variant Association Studies of Strabismus in the All of Us Research Program. Kyoung A Viola Lee, et al. Ophthalmol Sci. 2025;5(6). PMC12362109, F4
Pathway figure: Networks constructed by Ingenuity Pathway Analysis from enriched genes in the Admixed American ancestry cohort
